(3R)-hydroxy-(17Z,20Z,23Z,26Z)-dotriacontatetraenoyl-CoA (cpd40722) in ModelSEED biochemistry

formula C53H86N7O18P3S, charge -4; SMILES CCCCC/C=C\C/C=C\C/C=C\C/C=C\CCCCCCCCCCCCC[C@@H](O)CC(=O)SCCNC(=O)CCNC(=O)[C@H](O)C(C)(C)COP(=O)([O-])OP(=O)([O-])OC[C@H]1O[C@@H](n2cnc3c(N)ncnc32)[C@H](O)[C@@H]1OP(=O)([O-])[O-]; InChIKey WGVPAMMHPYEHJA-HLEWXMEVSA-J

Synonyms: (3R,17Z,20Z,23Z,26Z)-3-hydroxydotriacontatetraenoyl-coenzyme A(4-); (R)-3-OH-C32:4(omega-6)-CoA(4-); (R)-3-hydroxy-(17Z,20Z,23Z,26Z)-dotriacontatetraenoyl-CoA(4-); (R)-3-hydroxy-(17Z,20Z,23Z,26Z)-dotriacontatetraenoyl-coenzyme A(4-); 3'-phosphonatoadenosine 5'-{3-[(3R)-3-hydroxy-4-({3-[(2-{[(3R,17Z,20Z,23Z,26Z)-3-hydroxydotriaconta-17,20,23,26-tetraenoyl]sulfanyl}ethyl)amino]-3-oxopropyl}amino)-2,2-dimethyl-4-oxobutyl] diphosphate}; D-3-hydroxy-(17Z,20Z,23Z,26Z)-dotriacontatetraenoyl-CoA(4-)

ChEBI 76432

Formed in:
- NADPH + H+ + 3-oxo-(17Z,20Z,23Z,26Z)-dotriacontatetraenoyl-CoA <=> NADP + (3R)-hydroxy-(17Z,20Z,23Z,26Z)-dotriacontatetraenoyl-CoA (rxn50974)
Consumed in:
- (3R)-hydroxy-(17Z,20Z,23Z,26Z)-dotriacontatetraenoyl-CoA <=> H2O + (2E,17Z,20Z,23Z,26Z)-dotriacontapentaenoyl-CoA (rxn50975)